Organism: Homo sapiens

Regulation collected from pathway and interaction resources:
PRKCZ (Protein kinase C zeta type) acts on [this gene product] [HPRD, PhosphoSite, iPTMnet, phosphoELM; PMID 14701738, 17605761]
CALM1 (Calmodulin-1) activates [this gene product] [SIGNOR; PMID 14701738]
CALM2 (Calmodulin-2) activates [this gene product] [SIGNOR; PMID 14701738]
CALM3 (Calmodulin-3) activates [this gene product] [SIGNOR; PMID 14701738]
YWHAG (14-3-3 protein gamma) activates [this gene product] [SIGNOR; PMID 14701738]
YWHAQ (14-3-3 protein theta) activates [this gene product] [SIGNOR; PMID 14701738]
YWHAZ (14-3-3 protein zeta/delta) activates [this gene product] [SIGNOR; PMID 14701738]
Signalling regulators without a cited paper, each activates [this gene product]: HLA-B [KEGG]
CREB1 (Cyclic AMP-responsive element-binding protein 1) induces transcription of [this gene product] [ExTRI, NTNU.Curated; PMID 24586148]
ESR1 (Estrogen receptor) regulates transcription of [this gene product] [HTRIdb; PMID 18414489]
Phosphorylation at Ser261 by PRKCZ [HPRD, KEA, PhosphoSite, phosphoELM; PMID 14701738]
Binding partners, no direction known: AHCYL1 [HuRI, IntAct; PMID 25416956, 32296183]; BLZF1 [HuRI, IntAct; PMID 25416956, 32296183]; CACNB1 [HINT, SPIKE; PMID 17052716, 35122502]; CACNB3 [HuRI, IntAct; PMID 32296183]; GMIP [HPRD, Lit-BM-17; PMID 12093360]; IKZF3 [HuRI, IntAct; PMID 25416956, 32296183]; INO80E [HuRI, IntAct; PMID 25416956, 32296183]; KCTD9 [HuRI, IntAct; PMID 25416956, 32296183]; KRT31 [HuRI, IntAct; PMID 25416956, 32296183]; KRTAP10-7 [HuRI, IntAct; PMID 25416956, 32296183]; LZTS2 [HuRI, IntAct; PMID 25416956, 32296183]; MID2 [HuRI, IntAct; PMID 30886144, 32296183]; MTUS2 [HuRI, IntAct; PMID 30886144, 32296183]; PDLIM7 [HPRD, HuRI, IntAct, SPIKE; PMID 16189514, 31515488, 32296183, 16713569]; TFIP11 [HuRI, IntAct; PMID 25416956, 31515488, 32296183]; TRAF1 [HuRI, IntAct; PMID 25416956, 32296183]; TRIM23 [HPRD, HuRI, IntAct, SPIKE; PMID 16189514, 19060904, 31515488, 32296183]; TRIM27 [HuRI, IntAct; PMID 25416956, 32296183]; YWHAB [HINT, HPRD, IntAct; PMID 14701738, 30833792]

Intercellular roles and location: intracellular, plasma membrane

Target: GEM
Identifier: P55040
Protein name: GTP-binding protein GEM